MNXR123196: reaction in the MetaNetX namespace

Reaction: N-ethylmaleimide (MNXM19697) + H(+) (MNXM1) + NADPH (MNXM738702) = N-ethylsuccinimide (MNXM19698) + NADP(+) (MNXM5)
Mass and charge balanced.
EC numbers: 1.3.1

The same reaction in each source database:
- MetaCyc RXN0-5101: N-ethylsuccinimide + NADP+ <= N-ethylmaleimide + NADPH + H+
- Rhea 35523: N-ethylmaleimide + NADPH + H(+) = N-ethylsuccinimide + NADP(+)
- ModelSEED rxn43780: NADPH + H+ + N-Ethylmaleimide = NADP + N-ethylsuccinimide
